Signed pathway graph from Reactome. Organism: Homo sapiens.

- ATP activates or gives rise to (+) Phospho-MAP kinase p38 (Mg2+ cofactor); Active MAPKAP kinase; ADP
- MAP kinase p38 (Mg2+ cofactor) activates or gives rise to (+) Phospho-MAP kinase p38 (Mg2+ cofactor); ADP
- MAPKAP kinase activates or gives rise to (+) Active MAPKAP kinase; ADP
- GTP activates or gives rise to (+) GDP
- UniProt:P12931-1 SRC subunit 2 536 2-536 activates or gives rise to (+) UniProt:P12931-1 SRC
- UniProt:P12931-1 SRC activates or gives rise to (+) ADP
- Ras-GTP:RalGDS complex is a complex of p21 RAS:GTP, RALGDS

Genes (2): RALGDS, SRC

Pathway: p38MAPK events